pathway: Chlorocyclohexane and chlorobenzene degradation

ModelSEED model template for microbial. Each reaction is followed by the functional roles that bring it into a model.

2-Chloro-5-oxo-2,5-dihydrofuran-2-acetate <=> H+ + 3-Chloro-cis,cis-muconate (rxn02970; conditional)
H+ + 3-Chloro-cis,cis-muconate <=> CO2 + Cl- + Protoanemonin (rxn03691; conditional)
Cl- + trans-2-Chlorodienelactone <=> 2,5-Dichloro-cis,cis-muconate (rxn03693; conditional)
O2 + Quinol <=> H+ + 4-Hydroxymuconic semialdehyde (rxn03560; gapfilling)
H2O + NAD + 4-Hydroxymuconic semialdehyde <=> NADH + 2 H+ + Maleylacetate (rxn03551; conditional)
H2O + 4-Carboxymethylenebut-2-en-4-olide <=> H+ + Maleylacetate (rxn02747; conditional)
H2O + trans-4-Carboxymethylenebut-2-en-4-olide <=> H+ + Maleylacetate (rxn04653; conditional)
NADPH + O2 + H+ + Resorcin <=> H2O + NADP + Hydroxyquinol (rxn03563; conditional)
O2 + Hydroxyquinol <=> 2 H+ + Maleylacetate (rxn02745; conditional)
  requires: hydroxyquinol 1,2-dioxygenase (EC 1.13.11.37)
H2O + Chloroacetic acid <=> H+ + Cl- + Glycolate (rxn03599; conditional)
2,4-Dichloro-cis,cis-muconate <=> Cl- + trans-2-Chlorodienelactone (rxn03694; conditional)
Benzene hexachloride <=> H+ + Cl- + gamma-Pentachlorocyclohexene (rxn03687; conditional)
gamma-Pentachlorocyclohexene <=> H+ + Cl- + 1,3,4,6-Tetrachloro-1,4-cyclohexadiene (rxn03688; conditional)
H2O + 1,3,4,6-Tetrachloro-1,4-cyclohexadiene <=> H+ + Cl- + 2,4,5-Trichloro-2,5-cyclohexadiene-1-ol (rxn03670; conditional)
H2O + 2,4,5-Trichloro-2,5-cyclohexadiene-1-ol <=> H+ + Cl- + 2,5-Dichloro-2,5-cyclohexadiene-1,4-diol (rxn03671; conditional)
NAD + 2,5-Dichloro-2,5-cyclohexadiene-1,4-diol <=> NADH + H+ + 2,5-Dichlorohydroquinone (rxn03557; conditional)
2 GSH + 2,5-Dichlorohydroquinone <=> H+ + Cl- + Oxidized glutathione + Chloroquinol (rxn03581; conditional)
H+ + Cl- + Trichlorobenzene A <=> 1,3,4,6-Tetrachloro-1,4-cyclohexadiene (rxn03779; gapfilling)
NAD + 3,6-Dichloro-cis-1,2-dihydroxycyclohexa-3,5-diene <=> NADH + H+ + 3,6-Dichlorocatechol (rxn03698; conditional)
O2 + 3,6-Dichlorocatechol <=> 2 H+ + 2,5-Dichloro-cis,cis-muconate (rxn03709; gapfilling)
O2 + 2-Oxoglutarate + 2,4-D <=> CO2 + Succinate + Glyoxalate + 2,4-Dichlorophenol (rxn03719; gapfilling)
NADPH + O2 + H+ + 2,4-Dichlorophenol <=> H2O + NADP + 3,5-Dichlorocatechol (rxn02807; conditional)
O2 + 3,5-Dichlorocatechol <=> 2 H+ + 2,4-Dichloro-cis,cis-muconate (rxn03707; gapfilling)
NADH + O2 + H+ + p-Dichlorobenzene <=> NAD + 3,6-Dichloro-cis-1,2-dihydroxycyclohexa-3,5-diene (rxn03729; conditional)
NADH + O2 + 2 H+ + 2,6-Dichlorophenol <=> H2O + NAD + 2,6-Dichlorohydroquinone (rxn03748; conditional)
H2O + O2 + 2,6-Dichlorohydroquinone <=> 3 H+ + Cl- + 2-Chloromaleylacetate (rxn03708; gapfilling)
H2O + cis-2-Chlorodienelactone <=> H+ + 2-Chloromaleylacetate (rxn03801; conditional)
cis-2-Chlorodienelactone <=> trans-2-Chlorodienelactone (rxn03142; conditional)
2 NADH + O2 + 2 H+ + 2,4,6-Trichlorophenol <=> H2O + 2 NAD + Cl- + 2,6-Dichlorohydroquinone (rxn03749; conditional)
H2O + 2,6-Dichlorohydroquinone <=> H+ + Cl- + 6-Chlorohydroxyquinol (rxn03745; gapfilling)
5,6-Dichloro-1,3-cyclohexadiene <=> H+ + Cl- + Chlorobenzene (rxn03824; gapfilling)
O2 + 2 4-CPA <=> 2 Glyoxalate + 2 p-Chlorophenol (rxn03786; gapfilling)
NADPH + O2 + H+ + p-Chlorophenol <=> H2O + NADP + 4-Chlorocatechol (rxn03741; conditional)
O2 + 4-Chlorocatechol <=> 2 H+ + 3-Chloro-cis,cis-muconate (rxn02969; conditional)
  requires: catechol 1,2-dioxygenase (EC 1.13.11.1)
NADH + O2 + H+ + Trichlorobenzene A <=> NAD + 3,4,6-Trichloro-cis-1,2-dihydroxycyclohexa-3,5-diene (rxn04646; conditional)
NAD + 3,4,6-Trichloro-cis-1,2-dihydroxycyclohexa-3,5-diene <=> NADH + H+ + 3,4,6-Trichlorocatechol (rxn04647; conditional)
O2 + 3,4,6-Trichlorocatechol <=> 2 H+ + 2,3,5-Trichloro-cis,cis-muconate (rxn04648; conditional)
  requires: catechol 1,2-dioxygenase (EC 1.13.11.1)
H2O + 2,5-Dichloro-carboxymethylenebut-2-en-4-olide <=> H+ + 2,5-Dichloro-4-oxohex-2-enedioate (rxn04650; conditional)
2 NADH + H+ + 2,5-Dichloro-4-oxohex-2-enedioate <=> 2 NAD + Cl- + 2-Chloro-3-oxoadipate (rxn04663; conditional)
2,3,5-Trichloro-cis,cis-muconate <=> Cl- + 2,5-Dichloro-carboxymethylenebut-2-en-4-olide (rxn04649; conditional)
O2 + 3-Chlorocatechol <=> 2 H+ + 2-Chloro-cis,cis-muconate (rxn04654; conditional)
  requires: catechol 1,2-dioxygenase (EC 1.13.11.1)
2-Chloro-cis,cis-muconate <=> Cl- + trans-4-Carboxymethylenebut-2-en-4-olide (rxn07169; conditional)
H+ + Cl- + Oxidized glutathione + Quinol <=> 2 GSH + Chloroquinol (rxn06893; conditional)
NADH + O2 + H+ + Chlorobenzene <=> NAD + 3-Chloro-cis-1,2-dihydroxycyclohexa-3,5-diene (rxn04671; conditional)
NAD + 3-Chloro-cis-1,2-dihydroxycyclohexa-3,5-diene <=> NADH + H+ + 3-Chlorocatechol (rxn04672; conditional)
2 NADPH + O2 + H+ + PCP <=> H2O + 2 NADP + Cl- + Tetrachlorohydroquinone (rxn06545; conditional)
2 GSH + Tetrachlorohydroquinone <=> H+ + Cl- + Oxidized glutathione + 2,3,6-Trichlorohydroquinone (rxn03702; gapfilling)
2 GSH + 2,3,6-Trichlorohydroquinone <=> Cl- + Oxidized glutathione + 2,6-Dichlorohydroquinone (rxn03703; gapfilling)
Tetrachloro-cis,cis-muconate <=> Cl- + 2,3,5-Trichlorodienelactone (rxn15997; conditional)
2-Chloro-5-oxo-2,5-dihydrofuran-2-acetate <=> H+ + Cl- + 4-Carboxymethylenebut-2-en-4-olide (rxn06711; gapfilling)
H2O + beta-BHC <=> H+ + Cl- + beta-2,3,4,5,6-Pentachlorocyclohexanol (rxn07484; conditional)
H2O + beta-2,3,4,5,6-Pentachlorocyclohexanol <=> H+ + Cl- + beta-2,3,5,6-Tetrachloro-1,4-cyclohexanediol (rxn07485; conditional)
O2 + 3-Chlorocatechol <=> H+ + 3-Chloro-2-hydroxymuconic semialdehyde (rxn07618; conditional)
  requires: biphenyl-2,3-diol 1,2-dioxygenase (EC 1.13.11.39)
NADH + O2 + H+ + 2,4,5-Trichlorophenoxyacetic acid <=> H2O + NAD + Glyoxalate + 2,4,5-Trichlorophenol (rxn11653; conditional)
2 NADH + O2 + H+ + 2,4,5-Trichlorophenol <=> H2O + 2 NAD + Cl- + 2,5-Dichlorohydroquinone (rxn03747; conditional)
2 NADH + O2 + H+ + 2,5-Dichlorohydroquinone <=> H2O + 2 NAD + Cl- + 5-Chloro-1,2,4-trihydroxybenzene (rxn03746; conditional)
5-Chloro-1,2,4-trihydroxybenzene <=> 2 H+ + Cl- + Hydroxybenzoquinone (rxn06908; conditional)
NADH + O2 + H+ + 1,2,3,4-Tetrachlorobenzene => NAD + cis-Chlorobenzene dihydrodiol (rxn15992; conditional)
NAD + cis-Chlorobenzene dihydrodiol => NADH + 2 H+ + Tetrachlorocatechol (rxn15994; conditional)
O2 + Tetrachlorocatechol => H+ + Tetrachloro-cis,cis-muconate (rxn15996; conditional)
  requires: catechol 1,2-dioxygenase (EC 1.13.11.1)
NADPH + O2 + H+ + 1,2,3,4-Tetrachlorobenzene => NADP + cis-Chlorobenzene dihydrodiol (rxn15993; conditional)
NADP + cis-Chlorobenzene dihydrodiol => NADPH + 2 H+ + Tetrachlorocatechol (rxn15995; conditional)
H2O + 2,3,5-Trichlorodienelactone => H+ + 2,3,5-Trichloromaleylacetate (rxn15998; conditional)
2 NADH + H+ + 2,3,5-Trichloromaleylacetate <=> 2 NAD + Cl- + 2,4-Dichloro-3-oxoadipate (rxn15999; conditional)
CO2 => 2,4-Dichloro-3-oxoadipate (rxn16001; gapfilling)
O2 + 4-Chlorocatechol <=> H+ + 5-Chloro-2-hydroxymuconic semialdehyde (rxn03706; conditional)
  requires: catechol 2,3-dioxygenase (EC 1.13.11.2)
2,4,5-Trichloro-2,5-cyclohexadiene-1-ol <=> H+ + Cl- + 2,5-DCP (rxn03780; gapfilling)
H2O + Protoanemonin <=> H+ + cis-Acetylacrylate (rxn03800; conditional)
NADH + 2-Chloromaleylacetate <=> NAD + Cl- + Maleylacetate (rxn06904; conditional)
2 NADPH + H+ + 2,3,5-Trichloromaleylacetate <=> 2 NADP + Cl- + 2,4-Dichloro-3-oxoadipate (rxn16000; conditional)